Pathway figure: Activated signaling pathways that regulate KSHV lytic replication during primary infection
Paper: Screening of the Human Kinome Identifies MSK1/2-CREB1 as an Essential Pathway Mediating Kaposi's Sarcoma-Associated Herpesvirus Lytic Replication during Primary Infection. Fan Cheng, et al. J Virol. 2015 Sep 15;89(18):9262-9280. PMC4542378, F10
Text mining of the figure suggests these Homo sapiens genes: EPHA2, SRC, PTK2B, CREB1

Caption: Schematic illustration of activated signaling pathways that regulate KSHV lytic replication during primary infection. The binding of KSHV virions to cellular receptors activates multiple signaling pathways, including FAK, PI3K/AKT, ERK, JNK, p38, and NF-κB pathways. MAPKs activate AP-1 factors, including c-Jun and c-Fos, as well as MSK1/2 and the downstream target CREB1. The interactions of the activated signaling pathways and their downstream transcriptional factors determine KSHV gene expression and lytic replication. The MAPK–AP-1 and MAPK-MSK-CREB1 pathways promote KSHV lytic replication, while the NF-κB pathway inhibits KSHV lytic replication. The phosphorylation statuses of the kinases or molecules are shown in green if not yet confirmed, in black if confirmed in previous studies, and in red if confirmed in the present study.
